Curated chemical-gene interactions, Comparative Toxicogenomics Database
Organism: organism not stated

Interactions in context:
- DPYD protein results in increased degradation of the compound (PMID 18619742)

Compound: Thymine (MeSH D013941)
